Reaction: dCMP + a ribonucleoside 5'-diphosphate = 2'-deoxycytidine + a ribonucleoside 5'-triphosphate
Not balanced or not checked.

The same reaction in each source database:
- Rhea: 2'-deoxycytidine + a ribonucleoside 5'-triphosphate = dCMP + a ribonucleoside 5'-diphosphate + H(+)

Names: deoxycytidine kinase
EC numbers: 2.7.1.74 (deoxycytidine kinase)
Source identifiers: Rhea 20061
MetaNetX MNXR166066
